Pathway figure: Schematic diagram of our model
Paper: Dynamic Regulation of the Kv2.1 Voltage-Gated Potassium Channel during Brain Ischemia through Neuroglial Interaction. Hiroaki Misonou, et al. J Neurosci. 2008 Aug 20;28(34):8529-8538. PMC2951025, F8

Caption: Schematic diagram of our model. During brain ischemia, the signaling pathway mediated by astrocytes (right) takes place immediately (<5 min), and then later, the left pathway will also be driven to cause Kv2.1 modulation. They both ultimately induce the increase in the intracellular Ca2+ level, followed by Kv2.1 modulation (dephosphorylation, dispersion, and activation). The text in the parentheses indicates the experimental supports of the signaling pathways. See Discussion for more detail.
